ICT1 (SGD:S000004089)
Organism: Saccharomyces cerevisiae S288C
Type: Gene Ontology causal activity model

Annotated activities:
- ICT1 has lysophosphatidic acid acyltransferase activity [PMID 18252723]
- ICT1 acts in phosphatidic acid biosynthetic process [PMID 18252723]
Other statements:
- ICT1 has no recorded location [GO_REF:0000015]